# C1x-C8x:*-*:C1x+C1x-C8x+C8x; C1x-C8x:*-*:C1x+C1y-C8x+C8y; C1x-C8x:*-*:C1x+N1x-C8x+N4x; C1y-C8y:*-*:C1x+C5a+N1x-C8x+C5a+N4x
KEGG reaction class RC03357 (atom-type changes at the reaction centre, the different atoms and the matched atoms)

Substrate-product pairs
L-Prolyl-[pcp] / Pyrrole-2-carbonyl-[pcp]

Reactions
L-Prolyl-[pcp] + 2 Electron-transferring flavoprotein <=> Pyrrole-2-carbonyl-[pcp] + 2 Reduced electron-transferring flavoprotein (R06747)

Pathways
Prodigiosin biosynthesis (rn00333)
Novobiocin biosynthesis (rn00401)
Metabolic pathways (rn01100)
Biosynthesis of secondary metabolites (rn01110)

Orthologs
L-prolyl-[peptidyl-carrier protein] dehydrogenase [EC:1.3.8.14] (K12721)
L-prolyl-PCP dehydrogenase [EC:1.3.8.14] (K21782)
